(5S)-5-hydroperoxyanandamide (cpd45938) in ModelSEED biochemistry

formula C22H37NO4, charge 0, mass 379.539; SMILES CCCCC/C=C\C/C=C\C/C=C\C=C\[C@H](CCCC(=O)NCCO)OO; InChIKey NRRVDWCDRSNOQC-CGVLYMEPSA-N

MetaCyc CPD-22251

Formed in:
- O2 + Anandamide => (5S)-5-hydroperoxyanandamide (rxn57190)
Consumed in:
- Donor-H2 + (5S)-5-hydroperoxyanandamide <=> H2O + Acceptor + (5S)-5-hydroxyanandamide (rxn57036)